Pathway figure: An emerging role of mTOR in lipid biosynthesis
Paper: An emerging role of mTOR in lipid biosynthesis. Mathieu Laplante, et al. Curr Biol. ;19(22):R1046-R1052. PMC3390254, Figure 1
Possible Homo sapiens genes, matched automatically to the figure's text: MTOR, MLST8, DEPTOR, TSC2, TSC1, RHEB, SGK1

Caption: The mTOR kinase nucleates two characterized protein complexes termed mTORC1 and mTORC2. mTORC1 is composed of 5 subunits : (i) the mTOR catalytic subunit, (ii) Raptor, (iii) mLST8, (iv) PRAS40, and (v) Deptor. The mTORC2 complex contains 6 proteins (i) mTOR, (ii) Rictor, (iii) mSin1, (iv) Protor-1, (v) mLST8, and (vi) Deptor. mTORC1 is sensitive to nutrients and is inhibited by FKBP12-rapamycin. One of the most important sensors involved in the regulation of mTORC1 activity is TSC, which is a heterodimer composed of TSC1 and TSC2. TSC1/2 functions as a GTPase GAP for the small, Ras-related GTPase, Rheb. The active, GTP-bound form of Rheb directly interacts with mTORC1 to stimulate its activity. As a Rheb-specific GAP, TSC1/2 negatively regulates mTORC1 signaling by converting Rheb into its inactive GDP-bound state. Stimulation of cells with growth factors activates Akt, Erk, and Rsk, which inactivates TSC and promotes Rheb activation. Akt activation also promotes mTORC1 activity by phosphorylating PRAS40, a negative regulator of mTORC1. At the opposite, induction of Redd1 and AMPK by hypoxia and energy deficit activates TSC1/2 and turn down mTORC1 signaling. The activation of mTORC1 by amino acids is regulated by the Rag GTPase and is independent of TSC1/2. Activation of mTORC1 by growth factors or amino acids promotes protein synthesis via the phosphorylation of S6K1 and 4EBPs. High activation of S6K1 by mTORC1 induces a feedback inhibition loop in which S6K1 reduces growth factor signaling by promoting the phosphorylation and the degradation of IRS-1. mTORC2 is activated by growth factors and regulates many AGC kinases (Akt, SGK1, PKC-α) playing key roles in controlling cell survival, metabolism and cytoskeletal organization. This complex is insensitive to FKBP12-rapamycin but is inhibited by the newly characterized mTOR inhibitor Torin1. Akt, protein kinase B; AMPK, AMP-activated protein kinase; Deptor, DEP domain containing protein associated with mTOR; Erk, extracellular signal-regulated kinase; FKBP12, intracellular receptor for rapamycin; GAP, GTPase activating protein; IRS-1, insulin receptor substrate-1; mLST8, mammalian lethal with Sec13 protein 8; mSIN1, mammalian stress-activated protein kinase interacting protein PKC-α, protein kinase C-α; PRAS40, proline-rich Akt substrate 40kDa; Protor1, protein observed with rictor-1; Raptor, regulatory-associated protein of mTOR; Redd1, transcriptional regulation of DNA damage response-1; Rheb, Ras homolog enriched in brain; Rictor, rapamycin insensitive companion of mTOR; Rsk, ribosomal S6 kinase; SGK1, serum- and glucocorticoid-induced protein kinase 1; S6K1, p70 ribosomal S6 kinase 1; TSC1/2, tuberous sclerosis complex 1 and 2; 4EBPs, eukaryotic initiation factor 4E-binding proteins.
